Reduction, Vitellogenin synthesis in liver leads to Reduction, Plasma vitellogenin concentrations
Key event relationship 315, AOP-Wiki
Upstream event: Reduction, Vitellogenin synthesis in liver
Downstream event: Reduction, Plasma vitellogenin concentrations

Taxa (evidence): fathead minnow (moderate), Cladistia (moderate), Coelacanthiformes (moderate), Testudinata (moderate), Aves (moderate), Dipnomorpha (moderate), Crocodylia (moderate), Hyperoartia (moderate), Myxini (moderate), Oviparous Actinopteri (moderate), Oviparous Amphibia (moderate), Oviparous Chondrichthyes (moderate), Oviparous Lepidosauria (moderate), Ornithorhynchus anatinus (moderate), Tachyglossus aculeatus (moderate)
Life stages: Adult, reproductively mature
Sex: Unspecific

Part of:
- Androgen receptor agonism leading to reproductive dysfunction (in repeat-spawning fish) (AOP 23)
- Aromatase inhibition leading to reproductive dysfunction (AOP 25)
- Estrogen receptor antagonism leading to reproductive dysfunction (AOP 30)
- Prolyl hydroxylase inhibition leading to reproductive dysfunction via increased HIF1 heterodimer formation (AOP 122)
- Unknown MIE leading to reproductive dysfunction via increased HIF-1alpha transcription (AOP 123)
- Embryonic Activation of the AHR leading to Reproductive failure, via epigenetic down-regulation of GnRHR (AOP 310)
- Oxidative Stress in the Fish Ovary Leads to Reproductive Impairment via Reduced Vitellogenin Production (AOP 540)

Description:
See biological plausibility, below.

Weight of evidence:
Updated 03/20/2017.

Biological plausibility:
Liver is the major source of VTG protein production in fish (Tyler and Sumpter 1996; Arukwe and Goksøyr 2003). Protein production involves transcription and subsequent translation. The time-lag between decreases in transcription/translation and decreases in plasma VTG concentrations can be expected to be dependent on vitellogenin elimination half-lives.

Empirical evidence:
- In a number of time-course experiments with aromatase inhibitors, decreases in plasma estradiol concentrations precede decreases in plasma vitellogenin concentrations (Villeneuve et al. 2009; Skolness et al. 2011; Ankley et al. 2009b). Recovery of plasma E2 concentrations also precedes recovery of plasma VTG concentrations after cessation of exposure (Villeneuve et al. 2009; Ankley et al. 2009a; Villeneuve et al. 2013).
- In experiments with strong estrogens, increases in vtg mRNA synthesis precede increases in plasma VTG concentration (Korte et al. 2000; Schmid et al. 2002).
- Elimination half-lives for VTG protein have been determined for induced male fish, but to our knowledge, similar kinetic studies have not been done for reproductively mature females (Korte et al. 2000; Schultz et al. 2001).
- In male sheepshead minnows injected with E2, induction of VTG mRNA precedes induction of plasma VTG (Bowman et al. 2000).
- In male Cichlasoma dimerus exposed to octylphenol for 28 days and then held in clean water, decline in induced VTG mRNA concentrations precedes declines in induced plasma VTG concentrations (Genovese et al. 2012).

Uncertainties and inconsistencies:
There are no known inconsistencies between these KERs which are not readily explained on the basis of the expected dose, temporal, and incidence relationships between these two KERs. This applies across a significant body of literature in which these two KEs have been measured.

Quantitative understanding:
Due to temporal disconnects (lag) between induction of mRNA transcription and translation and significant changes in plasma concentrations as well as variable rates of uptake of VTG from plasma into oocytes, a precise quantitative relationship between VTG transcription/translation and circulating VTG concentrations has not been described. However, models and statistical relationships that define quantitative relationships between circulating E2 concentrations and circulating VTG concentrations have been developed (Li et al. 2011a; Murphy et al. 2005; Murphy et al. 2009; Ankley et al. 2008).

Taxonomic applicability:
This KER primarily applies to taxa that synthesize vitellogenin in the liver which is transported elsewhere in the body via plasma (i.e., oviparous vertebrates).
Sequence Alignment to Predict Across Species Susceptibility (SeqAPASS, Version 9, 06/12/2025) was utilized to generate lines of evidence for the following taxa by combining the biologically plausible tDOAs for KE 285 and KE 221. Only species which were present in the tDOAs of both KEs were included in the KER tDOA (combined restrictively): Actinopteri (285 species), Amphibia (26 species), Aves (429 species), Chondrichthyes (15 species), Cladistia (2 species), Coelacanthiformes (2 species), Crocodylia (4 species), Dipnomorpha (1 species), Hyperoartia (5 species), Lepidosauria (25 species), Mammalia (2 species), Myxini (1 species), Testudinata (18 species). Because both KE 285 and KE 221’s biologically plausible tDOAs are restricted to oviparous/ovoviviparous vertebrates, KER 315’s tDOA includes only oviparous/ovoviviparous species from the aforementioned vertebrate taxa. The full list of species in each taxa can be found here.

References:
-
- Ankley GT, Bencic D, Cavallin JE, Jensen KM, Kahl MD, Makynen EA, et al. 2009b. Dynamic nature of alterations in the endocrine system of fathead minnows exposed to the fungicide prochloraz. Toxicol Sci 112(2): 344-353.
- Ankley GT, Bencic DC, Cavallin JE, Jensen KM, Kahl MD, Makynen EA, et al. 2009a. Dynamic nature of alterations in the endocrine system of fathead minnows exposed to the fungicide prochloraz. Toxicological sciences : an official journal of the Society of Toxicology 112(2): 344-353.
- Ankley GT, Miller DH, Jensen KM, Villeneuve DL, Martinovic D. 2008. Relationship of plasma sex steroid concentrations in female fathead minnows to reproductive success and population status. Aquatic toxicology 88(1): 69-74.
- Arukwe A, Goksøyr A. 2003. Eggshell and egg yolk proteins in fish: hepatic proteins for the next generation: oogenetic, population, and evolutionary implications of endocrine disruption. Comparative Hepatology 2(4): 1-21.
- Bowman CJ, Kroll KJ, Hemmer MJ, Folmar LC, Denslow ND. 2000. Estrogen-induced vitellogenin mRNA and protein in sheepshead minnow (Cyprinodon variegatus). General and comparative endocrinology 120(3): 300-313.
- Genovese G, Regueira M, Piazza Y, Towle DW, Maggese MC, Lo Nostro F. 2012. Time-course recovery of estrogen-responsive genes of a cichlid fish exposed to waterborne octylphenol. Aquatic toxicology 114-115: 1-13.
- Korte JJ, Kahl MD, Jensen KM, Mumtaz SP, Parks LG, LeBlanc GA, et al. 2000. Fathead minnow vitellogenin: complementary DNA sequence and messenger RNA and protein expression after 17B-estradiol treatment. Environmental Toxicology and Chemistry 19(4): 972-981.
- Li Z, Kroll KJ, Jensen KM, Villeneuve DL, Ankley GT, Brian JV, et al. 2011a. A computational model of the hypothalamic: pituitary: gonadal axis in female fathead minnows (Pimephales promelas) exposed to 17alpha-ethynylestradiol and 17beta-trenbolone. BMC systems biology 5: 63.
- Murphy CA, Rose KA, Rahman MS, Thomas P. 2009. Testing and applying a fish vitellogenesis model to evaluate laboratory and field biomarkers of endocrine disruption in Atlantic croaker (Micropogonias undulatus) exposed to hypoxia. Environmental toxicology and chemistry / SETAC 28(6): 1288-1303.
- Murphy CA, Rose KA, Thomas P. 2005. Modeling vitellogenesis in female fish exposed to environmental stressors: predicting the effects of endocrine disturbance due to exposure to a PCB mixture and cadmium. Reproductive toxicology 19(3): 395-409.
- Schmid T, Gonzalez-Valero J, Rufli H, Dietrich DR. 2002. Determination of vitellogenin kinetics in male fathead minnows (Pimephales promelas). Toxicol Lett 131(1-2): 65-74.
- Schultz IR, Orner G, Merdink JL, Skillman A. 2001. Dose-response relationships and pharmacokinetics of vitellogenin in rainbow trout after intravascular administration of 17alpha-ethynylestradiol. Aquatic toxicology 51(3): 305-318.
- Skolness SY, Durhan EJ, Garcia-Reyero N, Jensen KM, Kahl MD, Makynen EA, et al. 2011. Effects of a short-term exposure to the fungicide prochloraz on endocrine function and gene expression in female fathead minnows (Pimephales promelas). Aquat Toxicol 103(3-4): 170-178.
- Tyler C, Sumpter J. 1996. Oocyte growth and development in teleosts. Reviews in Fish Biology and Fisheries 6: 287-318.
- Villeneuve DL, Breen M, Bencic DC, Cavallin JE, Jensen KM, Makynen EA, et al. 2013. Developing Predictive Approaches to Characterize Adaptive Responses of the Reproductive Endocrine Axis to Aromatase Inhibition: I. Data Generation in a Small Fish Model. Toxicological sciences : an official journal of the Society of Toxicology.
- Villeneuve DL, Mueller ND, Martinovic D, Makynen EA, Kahl MD, Jensen KM, et al. 2009. Direct effects, compensation, and recovery in female fathead minnows exposed to a model aromatase inhibitor. Environ Health Perspect 117(4): 624-631.